Regulator: JAK1 (Janus kinase 1)
Species: Homo sapiens
Database: CollecTRI2
Regulator class: other regulator or complex
Content: signed links from curated resources and from text mining of abstracts (ExTRI2); counts in brackets are statements of an increase or a decrease

Activated targets (2):
- IL6ST (interleukin 6 cytokine family signal transducer): GOA; PMID 8272873
- STAT3 (signal transducer and activator of transcription 3): GOA; PMID 8272873
